Curated chemical-gene interactions, Comparative Toxicogenomics Database
Organism: Rattus norvegicus

The compound results in increased expression of mRNA:
- Cyp1a1, Cyp1a2 (PMID 9271336)

Compound: Canthaxanthin (MeSH D016644)
